Fibronectin matrix formation

Organism: Homo sapiens
Source: Reactome R-HSA-1566977; GO: extracellular matrix organization (GO:0030198)

Fibronectin (FN1) is found in the extracellular matrix (ECM) of all cells as linear and branched networks that surround and connect neighbouring cells (Singh et al. 2010). Prior to matrix formation FN1 exists as a protein dimer. Often the two peptide chains represent differentially-spliced variants. The chains are linked by a pair of C-terminal disulfide bonds which are essential for subsequent multimerization (Schwarzbaur 1991). FN1 monomers have a molecular weight of 230-270 kDa depending on alternative splicing and contain three types of repeating unit, I, II, and III. I and II are stabilized by intra-chain disulfide bonds. The absence of disulfide bonds in type III modules allows them to partially unfold under applied force (Erickson 2002). Three regions of variable splicing occur along the length of the FN1 monomer (Mao & Schwarzbauer 2005). One or both of the 'extra' type III modules EIIIA and EIIIB may be present in cellular FN1, but never in plasma FN1. A variable (V) region exists between the 14th and 15th type III module. This contains the binding site for alpha4 beta1 and alpha4beta7 integrins. It is present in most cellular FN1, occasionally in plasma FN1. The modules are arranged into several functional and protein-binding domains. There are four FN1-binding domains (Mao & Schwarzbauer 2005). One of these domains (I1-5), referred to as the 'assembly domain', is required for the initiation of FN1 matrix assembly. Modules III9-10 correspond to the 'cell-binding domain' of FN1. The Arg-Gly-Asp (RGD) integrin binding sequence located in III10 is the primary site of FN1 to cell attachment, mediated predominantly by alpha5 beta1 and alphaV beta3 integrins. The 'synergy site' in III9 modulates FN1's association with alpha5 beta1 integrins. FN1 also contains interaction domains for fibrin (I1-5, I10-12), collagen (I6-9, II1-2), fibulin-1 (III13-14), heparin, syndecan (III12-14) and fibrillin-1 (I6-9) (Mao & Schwartzbauer 2005, Sabatier et al. 2009).
FN1 dimer binding to alpha5beta1 integrin stimulates self-association. Binding is thought to lead to a conformational change in FN1 that triggers the addition of further FN1 dimers (Singh et al. 2010). I1-5 functions as a unit that is the primary FN1 matrix assembly domain (Sottile et al. 1991) but other units are likely to be involved (Singh et al. 2010), the process is not fully understood.
Several ECM proteins appear to require the FN1 matrix for their own assembly. Fibrillin-1 containing microfibrils are formed when fibrillin-1 multimers bind to the FN1 matrix (Sabatier et al. 2009). FN1 polymerization promotes the deposition of type I and type III collagen (Sottile and Hocking 2002, Velling et al. 2002). Inhibition of FN1 polymerization increases its turnover and a concomitant loss of collagen types I and III from the ECM (Sottile and Hocking 2002, Sottile et al. 2007). FN1 is regulated by matrix metalloproteinases, particularly MMP14 (Shi & Sottile 2011).
Evidence (PubMed): 20690820, 16061370, 2045422, 12785106, 9398676, 19037100, 22159414, 17928541, 1677003, 12388756, 12145303

Parent pathway: Extracellular matrix organization

Steps, following the curated links (steps without a link are placed after those that make their inputs):

Step 1: FN1 dimerizes
2 FN1(32-2477) → FN1 dimer
Compartment: extracellular region
Prior to matrix formation, fibronectin (FN1) exists as a protein dimer. Often the two peptide chains are differentially-spliced variants. The chains are linked by a pair of C-terminal disulfide bonds which are essential for subsequent multimerization (Schwarzbaur 1991). FN1 monomers have a molecular weight of 230-270 kDa depending on the alternative splicing and contain three types of repeating domains, type I, II, and III. Type I and II domains are stabilized by intra-chain disulfide bonds. FN1 dimer binding to alpha5beta1 integrin stimulates self-association.
Where:
  FN1 dimer = complex of 2 FN1(32-2477)
Evidence (PubMed): 2045422
Followed by: step 2

Step 2: Integrin alpha5beta1 binds FN1 dimer
Integrin alpha5beta1 [plasma membrane] + FN1 dimer [extracellular region] + Mn2+ [extracellular region] → Integrin alpha5beta1:FN1 dimer [plasma membrane]
Activators (+): CEACAM heterodimer [plasma membrane]
Alpha5beta1 integrin was the first integrin shown to bind fibronectin (FN1). Unlike other FN1-binding integrins it is a specialist at this task. In solution FN1 occurs as a dimer. Binding to alpha5beta1 integrin stimulates FN1 self-association; blocking the RGD-cell binding domain of FN1 blocks fibril formation (Fogerty et al. 1990). FN1 binding is believed to induce integrin clustering, which promotes FN1-FN1 interactions. Integrin clustering is mediated by association between integrins and intracellular actin stress fibers (Calderwood et al. 2000). Binding of integrins to each of the monomers in the FN1 dimer pair is thought to trigger a conformational change in FN1 that exposes 'cryptic' FN1 binding sites that allow additional fibronectin dimers to bind without the requirement for pre-association with integrins (Singh et al. 2010). This non-covalent interaction may involve interactions with fibrillin (Ohashi & Erickson 2009). I1-5 functions as a unit that is the primary FN matrix assembly domain (Sottile et al. 1991) but other units are likely to be involved (Singh et al. 2010). Other integrins able to bind FN1 include alphaIIbBeta3, which is highly expressed on platelets where it predominantly binds fibrinogen leading to thrombus formation but also binds FN1 (Savage et al. 1996). Alpha4beta1 mediates cell-cell contacts and cell-matrix contacts through the ligands VCAM-1 and FN1, respectively (Humphries et al. 1995). Integrins alpha3beta1, alpha4beta7, alphaVbeta1, 3 (Johansson et al. 1997), 6 (Busk et al. 1992) and alpha8beta1 (Muller et al. 1995, Farias et al. 2005) are all able to bind FN1.
Tenacious binding of free fibronectin to cells leads to enhanced fibronectin matrix assembly and the formation of a polymerized fibronectin "cocoon" around the cells. This process is enhanced in the presence of CEACAM molecules.
Where:
  Integrin alpha5beta1 = complex of ITGB1, ITGA5(42-894)
  Integrin alpha5beta1:FN1 dimer = complex of Integrin alpha5beta1, FN1 dimer, Mn2+
  CEACAM heterodimer = complex of 2 Neutrophil CEACAMs affecting integrin binding to fibronectin
  Neutrophil CEACAMs affecting integrin binding to fibronectin = any of CEACAM1, GPI-CEACAM6, CEACAM8
  GPI-CEACAM6: with glycine amide at 320
Evidence (PubMed): 10801899, 8565074, 12415008, 16258728, 1532572, 20690820, 8314844, 19285555, 2380248, 9159220, 7626807, 1677003, 17167768, 7587632, 15721307
Followed by: step 3

Step 3: FN1 aggregation
10 FN1(32-2477) [extracellular region] + Integrin alpha5beta1:FN1 dimer [plasma membrane] → Integrin alpha5beta1:Fibronectin matrix [plasma membrane]
The binding of integrins to each of the monomers in the FN1 dimer pair is thought to trigger a conformational change in FN1 that allows additional FN1 dimers to bind without pre-association with integrins (Singh et al. 2010). Domain I1-5 functions as the primary unit of FN1 matrix assembly (Sottile et al. 1991) but the process is not fully characterised and other FN1 units are likely to be involved (Singh et al. 2010). In this reaction an arbitrary 10 FN1 monomers are represented as being incorporated into the FN1 polymeric matrix.
Where:
  Integrin alpha5beta1:Fibronectin matrix = complex of Integrin alpha5beta1, Fibronectin matrix
Evidence (PubMed): 20690820, 19285555, 6643500, 1677003

Step 4: FN1 binds Collagen types I-V, VII
FN1(32-2477) + Collagen types I-V, VII → FN1(32-2386):Collagen types I-V, VII
Compartment: extracellular region
Fibronectin (FN1) binds many types of collagen, particularly when denatured (Ingham et al. 1985). A region of fibronectin known as the gelatin binding domain (GBD) is responsible for the interaction (Ingham et al. 1988); structures of this region bound to collagen alpha-1(I) are available (Erat et al. 2009, 2010). FN1 has been reported to bind isolated collagen alpha-1(I), alpha-2(I) and alpha-1(II) chains as well as several CNBr fragments (Ingham et al. 1988, 2002) indicating that there are multiple FN1 binding sites within each collagen chain (Dessau et al. 1978). FN1 conjugates can bind collagen types I through V (Bell & Engvall 1982), VII (Lapiere et al. 1994) and likely others. FN1 binds to aggregating collagen fibres, probably at the sites shown to bind denatured collagen, inhibiting the rate of collagen fibrillogenesis which may regulate the size of collagen fibres (Kleinman et al. 1981). Blocking the interaction of FN1 with collagen prevents collagen I fibril formation (McDonald et al. 1982). Newly assembled collagen fibrils colocalize with newly assembled FN1 fibrils (Li et al. 2003); FN1 fibril assembly and collagen fibril assembly may have common mechanistic elements (Kadler et al. 2008).
Where:
  Collagen types I-V, VII = any of Collagen type I fibril, Collagen type II fibril, Collagen type III fibril, Collagen V, Collagen type VII fibril, Collagen IV
  Collagen IV = any of Collagen type IV alpha1.alpha1.alpha2 network, Collagen type IV alpha1.alpha2.alpha5.alpha6 network, Collagen type IV alpha3.alpha4.alpha5 network
  FN1(32-2386):Collagen types I-V, VII = complex of FN1(32-2477), Collagen types I-V, VII
Evidence (PubMed): 3127386, 18640274, 3872795, 6181709, 19251642, 7236604, 7963647, 12937145, 629753, 12413494, 7061591, 20739283

Genes (6): CEACAM1, CEACAM6, CEACAM8, FN1, ITGA5, ITGB1